Pathway: L-leucine biosynthesis
Organism: Kluyveromyces lactis (strain ATCC 8585 / CBS 2359 / DSM 70799 / NBRC 1267 / NRRL Y-1140 / WM37) (Yeast) (Candida sphaerica)

Class: Amino-acid biosynthesis

Sub-pathway: L-leucine from 3-methyl-2-oxobutanoate
Step 3 of 4: 3-isopropylmalate dehydrogenase, gene LEU2 (KLLA0D04906g), UniProt P23390, EC 1.1.1.85
  (2R,3S)-3-isopropylmalate + NAD(+) = 4-methyl-2-oxopentanoate + CO2 + NADH [RHEA:32271]
  Cofactors: Mg(2+), Mn(2+)
  Location: Cytoplasm
